ZNF598 (zinc finger protein 598)
Signalling relations curated in SPIKE. Organism: Homo sapiens.

Upstream: MYC activates (+) ZNF598 by transcription regulation. MYC putative target genes [Zeller 2006, PMID 17093053]